MNXR113477: 4-methylaminobutanoate:oxygen oxidoreductase (formaldehyde-forming)

Reaction: formaldehyde (MNXM1364673) + 4-aminobutanoate (MNXM192) + H2O2 (MNXM732620) = 4-(methylamino)butanoate (MNXM6103) + O2 (MNXM735438) + H2O (WATER)
Mass and charge balanced.
Compounds:
- formaldehyde (MNXM1364673; chebi:16842), CH2O, charge 0, SMILES [H]C([H])=O
- 4-aminobutanoate (MNXM192; chebi:59888), C4H9NO2, charge 0, SMILES [NH3+]CCCC(=O)[O-]
- H2O2 (MNXM732620; chebi:16240), H2O2, charge 0, SMILES [H]OO[H]
- 4-(methylamino)butanoate (MNXM6103; chebi:66882), C5H11NO2, charge 0, SMILES C[NH2+]CCCC(=O)[O-]
- O2 (MNXM735438; chebi:15379), O2, charge 0, SMILES O=O
- H2O (WATER; mnx:WATER), H2O, charge 0, SMILES [H]O[H]
EC numbers: 1.5.3.-; 1.5.3.19 (4-methylaminobutanoate oxidase (formaldehyde-forming))

The same reaction in each source database:
- KEGG R10102 (4-methylaminobutanoate:oxygen oxidoreductase (formaldehyde-forming); 4-methylaminobutanoate:oxygen oxidoreductase (demethylating)): 4-Methylaminobutyrate + Oxygen + H2O <=> 4-Aminobutanoate + Formaldehyde + Hydrogen peroxide
- MetaCyc RXN-13067: 4-methylaminobutanoate + dioxygen + H2O => 4-aminobutanoate + formaldehyde + hydrogen peroxide
- Rhea 33907: 4-(methylamino)butanoate + O2 + H2O = 4-aminobutanoate + formaldehyde + H2O2
- ModelSEED rxn23355 (4-methylaminobutyrate oxidase (demethylating); 4-methylaminobutanoate:oxygen oxidoreductase (demethylating); 4-methylaminobutanoate:oxygen oxidoreductase (formaldehyde-forming); RXN-13067.c): H2O + O2 + 4-Methylaminobutyrate = H2O2 + Formaldehyde + GABA
